L-isoleucine biosynthesis in Pseudomonas fluorescens (strain Pf0-1)

Class: Amino-acid biosynthesis

Sub-pathway: L-isoleucine from 2-oxobutanoate
Step 2 of 4: Ketol-acid reductoisomerase (NADP(+)), gene ilvC (Pfl01_4786), UniProt Q3K6T1, EC 1.1.1.86
  (2R)-2,3-dihydroxy-3-methylbutanoate + NADP(+) = (2S)-2-acetolactate + NADPH + H(+) [RHEA:22068]
  (2R,3R)-2,3-dihydroxy-3-methylpentanoate + NADP(+) = (S)-2-ethyl-2-hydroxy-3-oxobutanoate + NADPH + H(+) [RHEA:13493]
  Cofactors: Mg(2+)
  Function: Involved in the biosynthesis of branched-chain amino acids (BCAA). Catalyzes an alkyl-migration followed by a ketol-acid reduction of (S)-2-acetolactate (S2AL) to yield (R)-2,3-dihydroxy-isovalerate. In the isomerase reaction, S2AL is rearranged via a Mg-dependent methyl migration to produce 3-hydroxy-3-methyl-2-ketobutyrate (HMKB). In the reductase reaction, this 2-ketoacid undergoes a metal-dependent reduction by NADPH to yield (R)-2,3-dihydroxy-isovalerate.
  Evidence for the pathway: by sequence model
Step 3 of 4: Dihydroxy-acid dehydratase, gene ilvD (Pfl01_5358), UniProt Q3K559, EC 4.2.1.9
  (2R)-2,3-dihydroxy-3-methylbutanoate => 3-methyl-2-oxobutanoate + H2O [RHEA:24809]
  (2R,3R)-2,3-dihydroxy-3-methylpentanoate => (S)-3-methyl-2-oxopentanoate + H2O [RHEA:27694]
  Cofactors: [2Fe-2S] cluster, Mg(2+)
  Evidence for the pathway: by sequence model
